Relations of Homo sapiens AQP6 in Comparative Toxicogenomics Database, through Pathway Commons
Gene-to-gene relations here were derived automatically, often by joining two papers through a shared chemical. They need not mean that one gene acts on the other.

AQP6 has its state changed by CXCL8 [PMID 25435355, 28238931]; HSPA1A [PMID 25435355, 31730894].
AQP6 is affected by 5-fluorouracil [PMID 34151400]; N(alpha)-methyl-L-tryptophan [PMID 31054353]; Resveratrol [PMID 23557933]; aristolochic acid A [PMID 33212167]; benzo[a]pyrene [PMID 25435355, 27901495]; butanal [PMID 26079696]; cisplatin [PMID 27392435]; diazinon [PMID 22964155]; silicon dioxide [PMID 25895662]; sodium arsenite [PMID 29301061]; tris(2-butoxyethyl) phosphate [PMID 29024780].